Ortholog: scrapie-responsive protein 1
KEGG ortholog K25735
Symbol: SCRG1

[Genes in model organisms]
Homo sapiens (human): SCRG1
